L-carnitine CoA-transferase
Rhea reaction RHEA:28526

Enzyme classification: EC 2.8.3.21, L-carnitine CoA-transferase
Equation: crotonobetainyl-CoA + (R)-carnitine = crotonobetaine + (R)-carnitinyl-CoA
Left side:
- crotonobetainyl-CoA [(E)-4-(trimethylammonio)but-2-enoyl-CoA(3−)]: CHEBI:60933; formula C28H44N8O17P3S, charge -3; SMILES CC(C)(COP(=O)([O-])OP(=O)([O-])OC[C@H]1O[C@@H](n2cnc3c(N)ncnc32)[C@H](O)[C@@H]1OP(=O)([O-])[O-])[C@@H](O)C(=O)NCCC(=O)NCCSC(=O)/C=C/C[N+](C)(C)C
- (R)-carnitine: CHEBI:16347; formula C7H15NO3, charge 0; SMILES C[N+](C)(C)C[C@H](O)CC(=O)[O-]
Right side:
- crotonobetaine [(E)-4-(trimethylammonio)but-2-enoate]: CHEBI:17237; formula C7H13NO2, charge 0; SMILES C[N+](C)(C)C/C=C/C(=O)[O-]
- (R)-carnitinyl-CoA [(R)-carnitinyl-CoA(3−)]: CHEBI:60932; formula C28H46N8O18P3S, charge -3; SMILES CC(C)(COP(=O)([O-])OP(=O)([O-])OC[C@H]1O[C@@H](n2cnc3c(N)ncnc32)[C@H](O)[C@@H]1OP(=O)([O-])[O-])[C@@H](O)C(=O)NCCC(=O)NCCSC(=O)C[C@@H](O)C[N+](C)(C)C
Reaction SMILES (left to right): CC(C)(COP(=O)([O-])OP(=O)([O-])OC[C@H]1O[C@@H](N2C=NC3=C2N=CN=C3N)[C@H](O)[C@@H]1OP(=O)([O-])[O-])[C@@H](O)C(=O)NCCC(=O)NCCSC(=O)/C=C/C[N+](C)(C)C.C[N+](C)(C)C[C@H](O)CC(=O)[O-]>>C[N+](C)(C)C/C=C/C(=O)[O-].CC(C)(COP(=O)([O-])OP(=O)([O-])OC[C@H]1O[C@@H](N2C=NC3=C2N=CN=C3N)[C@H](O)[C@@H]1OP(=O)([O-])[O-])[C@@H](O)C(=O)NCCC(=O)NCCSC(=O)C[C@@H](O)C[N+](C)(C)C
Status: approved, chemically balanced.
Gene Ontology function: GO:0008735 L-carnitine CoA-transferase activity

Enzymes curated in Swiss-Prot (34 proteins, 34 organisms):
- Escherichia coli (strain K12): caiB, L-carnitine CoA-transferase (P31572; experimental; PMID:11551212)
- Escherichia coli (strain 55989 / EAEC): caiB, L-carnitine CoA-transferase (B7L4G1; by sequence model)
- Escherichia coli (strain ATCC 8739 / DSM 1576 / NBRC 3972 / NCIMB 8545 / WDCM 00012 / Crooks): caiB, L-carnitine CoA-transferase (B1IRD8; by sequence model)
- Escherichia coli (strain K12 / DH10B): caiB, L-carnitine CoA-transferase (B1XBG3; by sequence model)
- Escherichia coli (strain K12 / MC4100 / BW2952): caiB, L-carnitine CoA-transferase (C4ZPW4; by sequence model)
- Escherichia coli (strain SE11): caiB, L-carnitine CoA-transferase (B6HYY9; by sequence model)
- Escherichia coli (strain SMS-3-5 / SECEC): caiB, L-carnitine CoA-transferase (B1LFX1; by sequence model)
- Escherichia coli (strain UTI89 / UPEC): caiB, L-carnitine CoA-transferase (Q1RGG0; by sequence model)
- Escherichia coli O127:H6 (strain E2348/69 / EPEC): caiB, L-carnitine CoA-transferase (B7UI84; by sequence model)
- Escherichia coli O139:H28 (strain E24377A / ETEC): caiB, L-carnitine CoA-transferase (A7ZHC9; by sequence model)
- Escherichia coli O157:H7: caiB, L-carnitine CoA-transferase (Q8XA32)
- Escherichia coli O157:H7 (strain EC4115 / EHEC): caiB, L-carnitine CoA-transferase (B5YYD2; by sequence model)
- Escherichia coli O17:K52:H18 (strain UMN026 / ExPEC): caiB, L-carnitine CoA-transferase (B7N7R3; by sequence model)
- Escherichia coli O1:K1 / APEC: caiB, L-carnitine CoA-transferase (A1A788; by sequence model)
- Escherichia coli O45:K1 (strain S88 / ExPEC): caiB, L-carnitine CoA-transferase (B7MAG1; by sequence model)
- Escherichia coli O6:H1 (strain CFT073 / ATCC 700928 / UPEC): caiB, L-carnitine CoA-transferase (Q8FLA4; by sequence model)
- Escherichia coli O6:K15:H31 (strain 536 / UPEC): caiB, L-carnitine CoA-transferase (Q0TLV1; by sequence model)
- Escherichia coli O7:K1 (strain IAI39 / ExPEC): caiB, L-carnitine CoA-transferase (B7NHE2; by sequence model)
- Escherichia coli O8 (strain IAI1): caiB, L-carnitine CoA-transferase (B7M0D5; by sequence model)
- Escherichia coli O81 (strain ED1a): caiB, L-carnitine CoA-transferase (B7MNP5; by sequence model)
- Escherichia coli O9:H4 (strain HS): caiB, L-carnitine CoA-transferase (A7ZVY8; by sequence model)
- Escherichia fergusonii (strain ATCC 35469 / DSM 13698 / CCUG 18766 / IAM 14443 / JCM 21226 / LMG 7866 / NBRC 102419 / NCTC 12128 / CDC 0568-73): caiB, L-carnitine CoA-transferase (B7LWM9; by sequence model)
- Proteus mirabilis (strain HI4320): caiB, L-carnitine CoA-transferase (B4EY24; by sequence model)
- Proteus sp. (strain LE138): caiB, L-carnitine CoA-transferase (Q8GB19)
- Salmonella choleraesuis (strain SC-B67): caiB, L-carnitine CoA-transferase (Q57TI9; by sequence model)
- Salmonella enteritidis PT4 (strain P125109): caiB, L-carnitine CoA-transferase (B5R1R1; by sequence model)
- Salmonella gallinarum (strain 287/91 / NCTC 13346): caiB, L-carnitine CoA-transferase (B5RGA5; by sequence model)
- Salmonella paratyphi A (strain AKU_12601): caiB, L-carnitine CoA-transferase (B5BL56; by sequence model)
- Salmonella paratyphi A (strain ATCC 9150 / SARB42): caiB, L-carnitine CoA-transferase (Q5PIK9; by sequence model)
- Salmonella typhi: caiB, L-carnitine CoA-transferase (Q8Z9L3)
- Salmonella typhimurium (strain LT2 / SGSC1412 / ATCC 700720): caiB, L-carnitine CoA-transferase (Q8ZRX3)
- Shigella dysenteriae serotype 1 (strain Sd197): caiB, L-carnitine CoA-transferase (Q32K59; by sequence model)
- Shigella flexneri: caiB, L-carnitine CoA-transferase (P59394; by sequence model)
- Shigella flexneri serotype 5b (strain 8401): caiB, L-carnitine CoA-transferase (Q0T8F6; by sequence model)

Literature: PMID:12081978, PMID:11551212
